Organism: Homo sapiens

Regulation collected from pathway and interaction resources:
BIRC6+RPS27A complex activates [this gene product] [SIGNOR; PMID 34199813]
BIRC6+UBA52 complex activates [this gene product] [SIGNOR; PMID 34199813]
BIRC6+UBB complex activates [this gene product] [SIGNOR; PMID 34199813]
BIRC6+UBC complex activates [this gene product] [SIGNOR; PMID 34199813]
RPS27A+UBE2A complex activates [this gene product] [SIGNOR; PMID 34199813]
RPS27A+UBE2B complex activates [this gene product] [SIGNOR; PMID 34199813]
RPS27A+UBE2C complex activates [this gene product] [SIGNOR; PMID 34199813]
RPS27A+UBE2D1 complex activates [this gene product] [SIGNOR; PMID 34199813]
RPS27A+UBE2D2 complex activates [this gene product] [SIGNOR; PMID 34199813]
RPS27A+UBE2D3 complex activates [this gene product] [SIGNOR; PMID 34199813]
RPS27A+UBE2D4 complex activates [this gene product] [SIGNOR; PMID 34199813]
RPS27A+UBE2E1 complex activates [this gene product] [SIGNOR; PMID 34199813]
RPS27A+UBE2E2 complex activates [this gene product] [SIGNOR; PMID 34199813]
RPS27A+UBE2E3 complex activates [this gene product] [SIGNOR; PMID 34199813]
RPS27A+UBE2G1 complex activates [this gene product] [SIGNOR; PMID 34199813]
RPS27A+UBE2G2 complex activates [this gene product] [SIGNOR; PMID 34199813]
RPS27A+UBE2H complex activates [this gene product] [SIGNOR; PMID 34199813]
RPS27A+UBE2I complex activates [this gene product] [SIGNOR; PMID 34199813]
RPS27A+UBE2J1 complex activates [this gene product] [SIGNOR; PMID 34199813]
RPS27A+UBE2J2 complex activates [this gene product] [SIGNOR; PMID 34199813]
RPS27A+UBE2K complex activates [this gene product] [SIGNOR; PMID 34199813]
RPS27A+UBE2L3 complex activates [this gene product] [SIGNOR; PMID 34199813]
RPS27A+UBE2L5 complex activates [this gene product] [SIGNOR; PMID 34199813]
RPS27A+UBE2L6 complex activates [this gene product] [SIGNOR; PMID 34199813]
RPS27A+UBE2M complex activates [this gene product] [SIGNOR; PMID 34199813]
RPS27A+UBE2N complex activates [this gene product] [SIGNOR; PMID 34199813]
RPS27A+UBE2NL complex activates [this gene product] [SIGNOR; PMID 34199813]
RPS27A+UBE2Q1 complex activates [this gene product] [SIGNOR; PMID 34199813]
RPS27A+UBE2Q2 complex activates [this gene product] [SIGNOR; PMID 34199813]
RPS27A+UBE2R2 complex activates [this gene product] [SIGNOR; PMID 34199813]
RPS27A+UBE2S complex activates [this gene product] [SIGNOR; PMID 34199813]
RPS27A+UBE2T complex activates [this gene product] [SIGNOR; PMID 34199813]
RPS27A+UBE2U complex activates [this gene product] [SIGNOR; PMID 34199813]
RPS27A+UBE2V1 complex activates [this gene product] [SIGNOR; PMID 34199813]
RPS27A+UBE2V2 complex activates [this gene product] [SIGNOR; PMID 34199813]
RPS27A+UBE2W complex activates [this gene product] [SIGNOR; PMID 34199813]
RPS27A+UBE2Z complex activates [this gene product] [SIGNOR; PMID 34199813]
UBA52+UBE2A complex activates [this gene product] [SIGNOR; PMID 34199813]
UBA52+UBE2B complex activates [this gene product] [SIGNOR; PMID 34199813]
UBA52+UBE2C complex activates [this gene product] [SIGNOR; PMID 34199813]
UBA52+UBE2D1 complex activates [this gene product] [SIGNOR; PMID 34199813]
UBA52+UBE2D2 complex activates [this gene product] [SIGNOR; PMID 34199813]
UBA52+UBE2D3 complex activates [this gene product] [SIGNOR; PMID 34199813]
UBA52+UBE2D4 complex activates [this gene product] [SIGNOR; PMID 34199813]
UBA52+UBE2E1 complex activates [this gene product] [SIGNOR; PMID 34199813]
UBA52+UBE2E2 complex activates [this gene product] [SIGNOR; PMID 34199813]
UBA52+UBE2E3 complex activates [this gene product] [SIGNOR; PMID 34199813]
UBA52+UBE2G1 complex activates [this gene product] [SIGNOR; PMID 34199813]
UBA52+UBE2G2 complex activates [this gene product] [SIGNOR; PMID 34199813]
UBA52+UBE2H complex activates [this gene product] [SIGNOR; PMID 34199813]
UBA52+UBE2I complex activates [this gene product] [SIGNOR; PMID 34199813]
UBA52+UBE2J1 complex activates [this gene product] [SIGNOR; PMID 34199813]
UBA52+UBE2J2 complex activates [this gene product] [SIGNOR; PMID 34199813]
UBA52+UBE2K complex activates [this gene product] [SIGNOR; PMID 34199813]
UBA52+UBE2L3 complex activates [this gene product] [SIGNOR; PMID 34199813]
UBA52+UBE2L5 complex activates [this gene product] [SIGNOR; PMID 34199813]
UBA52+UBE2L6 complex activates [this gene product] [SIGNOR; PMID 34199813]
UBA52+UBE2M complex activates [this gene product] [SIGNOR; PMID 34199813]
UBA52+UBE2N complex activates [this gene product] [SIGNOR; PMID 34199813]
UBA52+UBE2NL complex activates [this gene product] [SIGNOR; PMID 34199813]
UBA52+UBE2Q1 complex activates [this gene product] [SIGNOR; PMID 34199813]
UBA52+UBE2Q2 complex activates [this gene product] [SIGNOR; PMID 34199813]
UBA52+UBE2R2 complex activates [this gene product] [SIGNOR; PMID 34199813]
UBA52+UBE2S complex activates [this gene product] [SIGNOR; PMID 34199813]
UBA52+UBE2T complex activates [this gene product] [SIGNOR; PMID 34199813]
UBA52+UBE2U complex activates [this gene product] [SIGNOR; PMID 34199813]
UBA52+UBE2V1 complex activates [this gene product] [SIGNOR; PMID 34199813]
UBA52+UBE2V2 complex activates [this gene product] [SIGNOR; PMID 34199813]
UBA52+UBE2W complex activates [this gene product] [SIGNOR; PMID 34199813]
UBA52+UBE2Z complex activates [this gene product] [SIGNOR; PMID 34199813]
UBB+UBE2A complex activates [this gene product] [SIGNOR; PMID 34199813]
UBB+UBE2B complex activates [this gene product] [SIGNOR; PMID 34199813]
UBB+UBE2C complex activates [this gene product] [SIGNOR; PMID 34199813]
UBB+UBE2D1 complex activates [this gene product] [SIGNOR; PMID 34199813]
UBB+UBE2D2 complex activates [this gene product] [SIGNOR; PMID 34199813]
UBB+UBE2D3 complex activates [this gene product] [SIGNOR; PMID 34199813]
UBB+UBE2D4 complex activates [this gene product] [SIGNOR; PMID 34199813]
UBB+UBE2E1 complex activates [this gene product] [SIGNOR; PMID 34199813]
UBB+UBE2E2 complex activates [this gene product] [SIGNOR; PMID 34199813]
UBB+UBE2E3 complex activates [this gene product] [SIGNOR; PMID 34199813]
UBB+UBE2G1 complex activates [this gene product] [SIGNOR; PMID 34199813]
UBB+UBE2G2 complex activates [this gene product] [SIGNOR; PMID 34199813]
UBB+UBE2H complex activates [this gene product] [SIGNOR; PMID 34199813]
UBB+UBE2I complex activates [this gene product] [SIGNOR; PMID 34199813]
UBB+UBE2J1 complex activates [this gene product] [SIGNOR; PMID 34199813]
UBB+UBE2J2 complex activates [this gene product] [SIGNOR; PMID 34199813]
UBB+UBE2K complex activates [this gene product] [SIGNOR; PMID 34199813]
UBB+UBE2L3 complex activates [this gene product] [SIGNOR; PMID 34199813]
UBB+UBE2L5 complex activates [this gene product] [SIGNOR; PMID 34199813]
UBB+UBE2L6 complex activates [this gene product] [SIGNOR; PMID 34199813]
UBB+UBE2M complex activates [this gene product] [SIGNOR; PMID 34199813]
UBB+UBE2N complex activates [this gene product] [SIGNOR; PMID 34199813]
UBB+UBE2NL complex activates [this gene product] [SIGNOR; PMID 34199813]
UBB+UBE2Q1 complex activates [this gene product] [SIGNOR; PMID 34199813]
UBB+UBE2Q2 complex activates [this gene product] [SIGNOR; PMID 34199813]
UBB+UBE2R2 complex activates [this gene product] [SIGNOR; PMID 34199813]
UBB+UBE2S complex activates [this gene product] [SIGNOR; PMID 34199813]
UBB+UBE2T complex activates [this gene product] [SIGNOR; PMID 34199813]
UBB+UBE2U complex activates [this gene product] [SIGNOR; PMID 34199813]
UBB+UBE2V1 complex activates [this gene product] [SIGNOR; PMID 34199813]
UBB+UBE2V2 complex activates [this gene product] [SIGNOR; PMID 34199813]
UBB+UBE2W complex activates [this gene product] [SIGNOR; PMID 34199813]
UBB+UBE2Z complex activates [this gene product] [SIGNOR; PMID 34199813]
UBC+UBE2A complex activates [this gene product] [SIGNOR; PMID 34199813]
UBC+UBE2B complex activates [this gene product] [SIGNOR; PMID 34199813]
UBC+UBE2C complex activates [this gene product] [SIGNOR; PMID 34199813]
UBC+UBE2D1 complex activates [this gene product] [SIGNOR; PMID 34199813]
UBC+UBE2D2 complex activates [this gene product] [SIGNOR; PMID 34199813]
UBC+UBE2D3 complex activates [this gene product] [SIGNOR; PMID 34199813]
UBC+UBE2D4 complex activates [this gene product] [SIGNOR; PMID 34199813]
UBC+UBE2E1 complex activates [this gene product] [SIGNOR; PMID 34199813]
UBC+UBE2E2 complex activates [this gene product] [SIGNOR; PMID 34199813]
UBC+UBE2E3 complex activates [this gene product] [SIGNOR; PMID 34199813]
UBC+UBE2G1 complex activates [this gene product] [SIGNOR; PMID 34199813]
UBC+UBE2G2 complex activates [this gene product] [SIGNOR; PMID 34199813]
UBC+UBE2H complex activates [this gene product] [SIGNOR; PMID 34199813]
UBC+UBE2I complex activates [this gene product] [SIGNOR; PMID 34199813]
UBC+UBE2J1 complex activates [this gene product] [SIGNOR; PMID 34199813]
UBC+UBE2J2 complex activates [this gene product] [SIGNOR; PMID 34199813]
UBC+UBE2K complex activates [this gene product] [SIGNOR; PMID 34199813]
UBC+UBE2L3 complex activates [this gene product] [SIGNOR; PMID 34199813]
UBC+UBE2L5 complex activates [this gene product] [SIGNOR; PMID 34199813]
UBC+UBE2L6 complex activates [this gene product] [SIGNOR; PMID 34199813]
UBC+UBE2M complex activates [this gene product] [SIGNOR; PMID 34199813]
UBC+UBE2N complex activates [this gene product] [SIGNOR; PMID 34199813]
UBC+UBE2NL complex activates [this gene product] [SIGNOR; PMID 34199813]
UBC+UBE2Q1 complex activates [this gene product] [SIGNOR; PMID 34199813]
UBC+UBE2Q2 complex activates [this gene product] [SIGNOR; PMID 34199813]
UBC+UBE2R2 complex activates [this gene product] [SIGNOR; PMID 34199813]
UBC+UBE2S complex activates [this gene product] [SIGNOR; PMID 34199813]
UBC+UBE2T complex activates [this gene product] [SIGNOR; PMID 34199813]
UBC+UBE2U complex activates [this gene product] [SIGNOR; PMID 34199813]
UBC+UBE2V1 complex activates [this gene product] [SIGNOR; PMID 34199813]
UBC+UBE2V2 complex activates [this gene product] [SIGNOR; PMID 34199813]
UBC+UBE2W complex activates [this gene product] [SIGNOR; PMID 34199813]
UBC+UBE2Z complex activates [this gene product] [SIGNOR; PMID 34199813]
AR (Androgen receptor) regulates transcription of [this gene product] [HTRIdb; PMID 20610535]
E2F4 (Transcription factor E2F4) regulates transcription of [this gene product] [HTRIdb; PMID 17531812]
Binding partners, no direction known: AMOTL2 [HuRI, IntAct; PMID 31515488, 32296183]; MTUS2 [HuRI, IntAct; PMID 31515488, 32296183]; PPP1CA [HINT, IntAct, Lit-BM-17; PMID 19389623, 19945436, 22321011]; PPP1CC [HINT, Lit-BM-17; PMID 21382349, 23080069]

Intercellular roles and location: intracellular

Target: SH3RF2
Identifier: Q8TEC5
Protein name: E3 ubiquitin-protein ligase SH3RF2